Reaction: NAD+ + Androstanediol <-> NADH + H+ + 5alpha-Androstane-17beta-ol-3-one (SABIO-RK)

Comamonas testosteroni: 3alpha-hydroxysteroid dehydrogenase (B-specific) (EC 1.1.1.50).
  NAD+ + Androstanediol => 5alpha-Androstane-17beta-ol-3-one + NADH + H+; pH 8.9; Km(Androstanediol) 3.28e-05 M, concentration(NAD+) 0.0002 M, Vmax 0.000695 mol s^-1 g^-1
Homo sapiens: 3alpha-hydroxysteroid 3-dehydrogenase (EC 1.1.1.357), AKR1C2 (P52895). Source: Why boys will be boys: two pathways of fetal testicular androgen biosynthesis are needed for male sexual differentiation (PMID 21802064).
  Androstanediol + NAD+ => 5alpha-Androstane-17beta-ol-3-one + H+ + NADH; rate law Michaelis-Menten; recombinant; pH 7.4, 37 °C; Km(Androstanediol) 3.817e-05 ± 4.9e-07 M, concentration(Androstanediol) 3e-07 to 0.001 M, concentration(unknown compound) 0.05 mg/ml, Vmax 6.483e-08 ± 1.333e-08 mol s^-1 g^-1, Vmax/Km(Androstanediol) 0.001733 l g^-1 s^-1, concentration(NAD+) 0.001 M
  NAD+ + Androstanediol => NADH + 5alpha-Androstane-17beta-ol-3-one + H+
  NAD+ + Androstanediol => H+ + 5alpha-Androstane-17beta-ol-3-one + NADH
  Androstanediol + NAD+ => H+ + NADH + 5alpha-Androstane-17beta-ol-3-one; rate law Michaelis-Menten; recombinant; pH 7.4, 37 °C; concentration(NAD+) 0.001 M, Vmax 5.833e-09 g/(s g, Km(Androstanediol) 5.4e-06 M, concentration(Androstanediol) 0 to 0.0001 M